Pathway figure: The BDNF/ TrkB signalling in normal and glaucomatous conditions
Paper: Glaucoma Pathogenesis and Neurotrophins: Focus on the Molecular and Genetic Basis for Therapeutic Prospects. Nitin Chitranshi, et al. Curr Neuropharmacol. 2018 Aug;16(7):1018-1035. PMC6120108, F2
Text mining of the figure suggests these Homo sapiens genes: BDNF, GRB2, PLCG1, ATF6, EIF2A, ATF4

Caption: Schematic representation of the BDNF/ TrkB signalling in normal and glaucomatous conditions. The downstream cellular effects of BDNF-TrkB complex in normal condition promote neuronal survival. Under glaucomatous stress, the downstream survival pathway ceases and induces ER stress and promote cell apoptosis.
